MNXR162029: Phospholipid: diacylglycerol acyltransferase (16:0/14:0/16:0)

Reaction: 1,2-Diacyl-sn-glycerol(16:0/14:0) (MNXM1091510) + Phosphatidylcholine(16:0/16:0) (MNXM1093717) = 1-16:0-2-lysophosphatidylcholine (MNXM1091649) + Triacylglycerol (16:0/14:0/16:0) (MNXM1094172)
Not balanced or not checked.
Compounds:
- 1,2-Diacyl-sn-glycerol(16:0/14:0) (MNXM1091510; biggM:12dgr160140)
- Phosphatidylcholine(16:0/16:0) (MNXM1093717; biggM:pc160)
- 1-16:0-2-lysophosphatidylcholine (MNXM1091649; biggM:1agpc160)
- Triacylglycerol (16:0/14:0/16:0) (MNXM1094172; biggM:tag160140160)

The same reaction in each source database:
- BiGG PLDAGAT_PALM_MYRS_PALM_PC_2_c (Phospholipid: diacylglycerol acyltransferase (16:0/14:0/16:0)): 1-16:0-2-lysophosphatidylcholine + Triacylglycerol (16:0/14:0/16:0) = 1,2-Diacyl-sn-glycerol(16:0/14:0) + Phosphatidylcholine(16:0/16:0)
